Organism: Escherichia coli K-12 MG1655
Location: Cytoplasm
General function: Involved in transporter activity
Specific function: The phosphoenolpyruvate-dependent sugar phosphotransferase system (sugar PTS), a major carbohydrate active -transport system, catalyzes the phosphorylation of incoming sugar substrates concomitantly with their translocation across the cell membrane. This system is involved in fructose transport

## Reactions
Protein N(pi)-phospho-L-histidine + Sugar <=> Protein histidine + Sugar phosphate (R03076)
Protein N(pi)-phospho-L-histidine + D-Fructose <=> Protein histidine + Fructose 1-phosphate
β-D-fructofuranose + PtsI - his 189 phosphorylated + D-Fructose => β-D-fructofuranose 1-phosphate + PTS enzyme I
Protein EIIA N(pi)-phospho-L-histidine + protein EIIB => protein EIIA + protein EIIB N(pi)-phospho-L-histidine/cysteine

## Metabolites
D-Fructose; Fructose 1-phosphate; Phosphoenolpyruvic acid; Pyruvic acid; β-D-fructofuranose 1-phosphate

## Gene Ontology
Function: cation transmembrane transporter activity; cation:sugar symporter activity; ion transmembrane transporter activity; solute:cation symporter activity; substrate-specific transmembrane transporter activity; sugar:hydrogen symporter activity; transmembrane transporter activity; transporter activity
Process: carbohydrate transport; establishment of localization; phosphoenolpyruvate-dependent sugar phosphotransferase system; transport

## References
PMID 9278503, PMID 16738553, PMID 9097040, PMID 1981619, PMID 8013873

Protein: Multiphosphoryl transfer protein (fruB, b2169, UniProt P69811); also called MTP, Phosphotransferase FPr protein, Pseudo-HPr, Phosphocarrier protein HPr, Protein H, Fructose-specific phosphotransferase enzyme IIA component, PTS system fructose-specific EIIA component